Tricarboxylic acid cycle in Corynebacterium aurimucosum (strain ATCC 700975 / DSM 44827 / CIP 107346 / CN-1) (Corynebacterium nigricans)

Class: Carbohydrate metabolism

Sub-pathway: oxaloacetate from (S)-malate (quinone route)
Step 1 of 1: Probable malate:quinone oxidoreductase, gene mqo (cauri_1541), UniProt C3PH30, EC 1.1.5.4
  (S)-malate + a quinone = a quinol + oxaloacetate [RHEA:46012]
  Cofactors: FAD
  Evidence for the pathway: by sequence model
